Uncharacterized fimbrial-like protein YgiL (ygiL, b3043, UniProt P39834)

Organism: Escherichia coli K-12 MG1655
General function: cell adhesion

Gene Ontology:
Function: cell adhesion; pilus